EC 1.14.14.45: aromatic aldoxime N-monooxygenase

Reaction catalysed:
- (E)-(indol-3-yl)acetaldehyde oxime + glutathione + reduced [NADPH--hemoprotein reductase] + O2 = (E)-1-(glutathione-S-yl)-2-(1H-indol-3-yl)acetohydroximate + oxidized [NADPH--hemoprotein reductase] + 2 H2O + H(+)
- (E)-phenylacetaldehyde oxime + glutathione + reduced [NADPH--hemoprotein reductase] + O2 = (Z)-1-(glutathione-S-yl)-2-phenylacetohydroximate + oxidized [NADPH--hemoprotein reductase] + 2 H2O + H(+)
Other names: CYP83B1
Comments:
- Involved in the biosynthesis of glucosinolates in plants.
- The enzyme catalyzes the N-hydroxylation of aromatic aldoximes derived from L-tryptophan and L-phenylalanine, forming an aci-nitro intermediate that reacts non-enzymically with glutathione to produce an N-alkyl-thiohydroximate adduct, the committed precursor of glucosinolates.
- In the absence of glutathione, the enzyme is suicidal, probably due to interaction of the reactive aci-nitro compound with catalytic residues in the active site.
Class: Oxidoreductases (EC 1.-.-.-) > Acting on paired donors, with incorporation or reduction of molecular oxygen. The oxygen incorporated need not be derived from O2 (EC 1.14.-.-) > With reduced flavin or flavoprotein as one donor, and incorporation of one atom of oxygen (EC 1.14.14.-)
Rhea reactions: (E)-(indol-3-yl)acetaldehyde oxime + glutathione + reduced [NADPH--hemoprotein reductase] + O2 = (E)-1-(glutathione-S-yl)-2-(1H-indol-3-yl)acetohydroximate + oxidized [NADPH--hemoprotein reductase] + 2 H2O + H(+) (RHEA:52180); (E)-phenylacetaldehyde oxime + glutathione + reduced [NADPH--hemoprotein reductase] + O2 = (Z)-1-(glutathione-S-yl)-2-phenylacetohydroximate + oxidized [NADPH--hemoprotein reductase] + 2 H2O + H(+) (RHEA:52192)
Cofactors recorded on its proteins: heme (1)

Swiss-Prot proteins (1 in 1 organisms):
- Arabidopsis thaliana (Mouse-ear cress): CYP83B1 (O65782)
